peptidoglycan glycosyltransferase (Penicillin-binding protein 1C, pbpC, UniProt P76577)

Organism: Escherichia coli K-12
EC: 2.4.2.-

Function:
Involved in catalytic activity. Cell wall formation. The enzyme has a penicillin- insensitive transglycosylase N-terminal domain (formation of linear glycan strands) and a transpeptidase C-terminal domain which may not be functional.

Reactions catalysed:
2 ditrans,octacis-undecaprenyldiphospho-N-acetyl-(N-acetylglucosaminyl)muramoyl-L-alanyl-γ-D-glutamyl-meso-2,6-diaminopimeloyl-D-alanyl-D-alanine => Undecaprenyl diphosphate + Hydrogen Ion +  a peptidoglycan dimer (meso-diaminopimelate containing)
2 Undecaprenyl-diphospho-N-acetylmuramoyl-(N-acetylglucosamine)-L-alanyl-D-glutaminyl-meso-2,6-diaminopimeloyl-D-alanyl-D-alanine =>  a peptidoglycan dimer (meso-diaminopimelate containing) + Undecaprenyl diphosphate + Hydrogen Ion